MNXR149800: 5beta-cholestane-3alpha,7alpha-diol,[reduced NADPH---hemoprotein reductase]:oxygen oxidoreductase (12alpha-hydroxylating)

Reaction: [Reduced NADPH---hemoprotein reductase] + 5beta-cholestane-3alpha,7alpha-diol + O2 = [Oxidized NADPH---hemoprotein reductase] + 5beta-cholestane-3alpha,7alpha,12alpha-triol + H2O
Not balanced or not checked.
Compounds:
- [Reduced NADPH---hemoprotein reductase] (MNXM728239; keggC:C03024)
- 5beta-cholestane-3alpha,7alpha-diol (MNXM730484; chebi:28047), C27H48O2, charge 0, SMILES CC(C)CCC[C@@H](C)[C@H]1CC[C@H]2[C@@H]3[C@H](O)C[C@@H]4C[C@H](O)CC[C@]4(C)[C@H]3CC[C@]12C
- O2 (MNXM735438; chebi:15379), O2, charge 0, SMILES O=O
- [Oxidized NADPH---hemoprotein reductase] (MNXM729103; keggC:C03161)
- 5beta-cholestane-3alpha,7alpha,12alpha-triol (MNXM730486; chebi:16496), C27H48O3, charge 0, SMILES CC(C)CCC[C@@H](C)[C@H]1CC[C@H]2[C@@H]3[C@H](O)C[C@@H]4C[C@H](O)CC[C@]4(C)[C@H]3C[C@H](O)[C@]12C
- H2O (WATER; mnx:WATER), H2O, charge 0, SMILES [H]O[H]
EC numbers: 1.14.14.139 (5beta-cholestane-3alpha,7alpha-diol 12alpha-hydroxylase)

The same reaction in each source database:
- KEGG R07204 (5beta-cholestane-3alpha,7alpha-diol,[reduced NADPH---hemoprotein reductase]:oxygen oxidoreductase (12alpha-hydroxylating)): 3alpha,7alpha-Dihydroxy-5beta-cholestane + [Reduced NADPH---hemoprotein reductase] + Oxygen <=> 3alpha,7alpha,12alpha-Trihydroxy-5beta-cholestane + [Oxidized NADPH---hemoprotein reductase] + H2O
